Metabolism and Physiological Effects of N-Acetylserine (SMP0126556, PW128156)

Organism: Homo sapiens
Category: Metabolite Pathway / Metabolic

Description:
N-Acetyl-L-serine or N-Acetylserine, belongs to the class of organic compounds known as N-acyl-alpha amino acids. N-acyl-alpha amino acids are compounds containing an alpha amino acid which bears an acyl group at its terminal nitrogen atom. N-Acetylserine can also be classified as an alpha amino acid or a derivatized alpha amino acid. Technically, N-Acetylserine is a biologically available N-terminal capped form of the proteinogenic alpha amino acid L-serine. N-acetyl amino acids can be produced either via direct synthesis of specific N-acetyltransferases or via the proteolytic degradation of N-acetylated proteins by specific hydrolases. Excessive amounts N-acetyl amino acids including N-acetylserine (as well as N-acetylglycine, N-acetylglutamine, N-acetylmethionine, N-acetylglutamate, N-acetylalanine, N-acetylleucine and smaller amounts of N-acetylthreonine, N-acetylisoleucine, and N-acetylvaline) can be detected in the urine with individuals with acylase I deficiency, a genetic disorder. Many N-acetylamino acids, including N-acetylserine are classified as uremic toxins if present in high abundance in the serum or plasma. Uremic toxins are a diverse group of endogenously produced molecules that, if not properly cleared or eliminated by the kidneys, can cause kidney damage, cardiovascular disease and neurological deficits. Serine can be obtained from the diet from foods high in protein such as soybeans, nuts, eggs, meat, and fish. In the liver, serine is converted to O-acetylserine via serine transacetylase (serine O-acetyltransferase) which then form spontaneously into N-acetylserine.

Proteins:
N-alpha-acetyltransferase 15, NatA auxiliary subunit (NAA15, Q9BXJ9)

Compounds and other labels in the diagram:
Acetyl-CoA; Coenzyme A; L-Serine; N-Acetylserine; O-Acetylserine

References:
PMID 34986597, PMID 9692924, PMID 30054468, PMID 35565953